Felypressin Drug Metabolism (SMP0127779)

Organism: Homo sapiens
Category: Metabolite Pathway / Metabolic

Compounds and other labels in the diagram:
Amino acids; Protein